F11 (coagulation factor XI)
Signalling relations curated in SPIKE. Organism: Homo sapiens.

Member of: factor XI:GPIb:GPIX:GPV complex (complex)
Upstream: F2 activates (+) F11. Extracted automatically from Kegg XML filespath:hsa04610
Upstream: SERPINC1 inhibits (-) F11. Extracted automatically from Kegg XML filespath:hsa04610
Downstream: F11 activates (+) F9. Extracted automatically from Kegg XML filespath:hsa04610